CDC37: pathway-derived functional interactions
Reactome functional interaction network. Organism: Homo sapiens.

- CDC37 acts on [catalysis] HRAS, KRAS, NRAS, RHOBTB2.
- CDC37 acts on and is acted on by [catalysis, same complex, same reaction, shared input] HSP90AA1.
- CDC37 acts on and is acted on by [catalysis, same complex, shared input] CBL.
- CDC37 inhibits (-) [inhibition, shared input] BTC, ERBB3, ERBB4, EREG, HBEGF, NRG1, NRG2, NRG4.
- CDC37 is acted on by [catalysis, inhibition, same complex, shared input] EGF, EGFR.
- CDC37 is acted on by [catalysis] CUL5, STUB1.
- CDC37 is functionally linked, without direction, to [catalysis, inhibition, same complex, shared input] RPS27A, UBA52, UBB, UBC.
- CDC37 is functionally linked, without direction, to [same complex, same reaction, shared input] ERBB2, ERBIN.
- CDC37 is functionally linked, without direction, to [same complex, shared input] GAB1, GRB2, MLKL, PIK3CA, PIK3R1, PLCG1, RIPK3, SHC1, SOS1, STK11.
- CDC37 is functionally linked, without direction, to [same complex] HSP90AB1.
- CDC37 is functionally linked, without direction, to [shared input] ILK.